D-ribose degradation in Haemophilus influenzae (strain PittGG)

Class: Carbohydrate metabolism

Sub-pathway: D-ribose 5-phosphate from beta-D-ribopyranose
Step 1 of 2: D-ribose pyranase, gene rbsD (CGSHiGG_05765), UniProt A5UH08, EC 5.4.99.62
  beta-D-ribopyranose = beta-D-ribofuranose [RHEA:25432]
  Location: Cytoplasm
  Evidence for the pathway: by sequence model
